One lipid class (a kind of N-acetyl-beta-D-galactosaminyl-(1->4)-beta-D-galactosyl-(1->3)-N-acetyl-beta-D-galactosaminyl-(1->4)-[N-acetyl-alpha-neuraminosyl-(2->3)]-beta-D-galactosyl-(1->4)-beta-D-glucosyl-(11')-ceramide(1-)), from SwissLipids.
SMILES: [C@@]1(O[C@H]2[C@H]([C@H](O[C@H]([C@@H]2O)O[C@@H]3[C@H](O[C@@H](OC[C@@H]([C@@H](CCCCCCCCCCCCCCC)O)NC(=O)*)[C@@H]([C@H]3O)O)CO)CO)O[C@H]4[C@@H]([C@H]([C@@H](O)[C@H](O4)CO)O[C@@H]5O[C@@H]([C@@H]([C@@H]([C@H]5O)O)O[C@H]6[C@@H]([C@H]([C@@H](O)[C@H](O6)CO)O)NC(C)=O)CO)NC(C)=O)(O[C@]([C@H](NC(=O)C)[C@H](C1)O)([C@@H]([C@H](O)CO)O)[H])C([O-])=O

Together, these records describe Ganglioside GalNAc-GM1(d18:0).